# Aplasia cutis-enamel dysplasia syndrome
KEGG disease H02827
Category: Congenital malformation

Aplasia cutis-enamel dysplasia syndrome (ACED) is a novel recognizable neurodevelopmental syndrome with scalp and enamel anomalies. It has been reported that mutations in FOSL2 cause this syndrome. FOSL2 encodes a subunit of the AP-1 complex, a ubiquitous complex involved in various cellular functions such as proliferation, apoptosis, differentiation, survival, and migration.

Genes
* FOSL2 (FOS like 2, AP-1 transcription factor subunit)

Classification
* Human diseases in ICD-11 classification > 20 Developmental anomalies > Multiple developmental anomalies or syndromes > LD27  Syndromes with skin or mucosal anomalies as a major feature

Cross-references
* ICD-11: LD27.0Y
* OMIM: 620789

References
* Cospain A et al. FOSL2 truncating variants in the last exon cause a neurodevelopmental disorder with scalp and enamel defects. Genet Med 24:2475-2486 (2022) doi:10.1016/j.gim.2022.09.002
